Slc7a8: innate immunity interactions
Curated in InnateDB. Organism: Mus musculus.

- Slc7a8 interacts with Tal1 (physical association; Slc7a8 dna). chromatin immunoprecipitation assay, hematopoietic progenitor cell, hematopoietic cell line, PMID 19346495